ZDB-PUB-170618-20.notch1b_sox7_18
Organism: Danio rerio
Type: Gene Ontology causal activity model

Activities:
1. activity of sox18 [PMID 28619820]
   is causally upstream of or within vasculogenesis [PMID 28619820]

Gene products: sox18